MNXR158962: Oxidation of S-ibuprofen to 1-hydroxy ibuprofen

Reaction: 1-hydroxy S-ibuprofen + NADP(+) + H2O = Ibuprofen-S + O2 + NADPH
Not balanced or not checked.

The same reaction in each source database:
- BiGG IBUP_SCYP1hep (Oxidation of S-ibuprofen to 1-hydroxy ibuprofen): H2O H2O + Nicotinamide adenine dinucleotide phosphate + 1-hydroxy S-ibuprofen = H+ + Nicotinamide adenine dinucleotide phosphate - reduced + O2 O2 + Ibuprofen-S
